Organism: Saccharomyces cerevisiae S288c
Source: YEASTRACT+ (part 1 of 2)
Targets: 3159 genes: 0 with DNA binding evidence, 3159 with expression evidence, 0 with both
Sign: positive means that the factor raises the gene's expression

RNA-seq analysis - TF Over-expression vs WT (indirect evidence; Weidberg 2018, PMID 29650645). Strain W303. Condition: Grown in rich medium supplemented with 2% each of glycerol and lactate (YPAGL). For the analysis: Cells grown in glucose at 30 °C in 100 ml rich medium supplemented with 2% glucose (YPAD) in 500 ml Erlenmeyer flasks; harvest at OD 600 = 0.5.. Transcription factor gene deletion. Genes negatively regulated (1576):
SEO1, EXO84, YMC2, CYC8, LYS2, RIM2, TAF5, MCM7, COS111, HPC2, YBR220C, AAG1, ERT1, ISW1, ENP1, HIS7, ARO4, TSC10, REI1, EFM2, RIF1, PPS1, PAF1, DUG2, SSH1,
SNF5, PHO89, MAL33, VAC17, MRC1, KRR1, SPB1, EMC1, SRO9, GFD2, RRP7, KCC4, BUD3, GBP2, ILV6, SAT4, CTO1, RBP95, YCR022C, YCR025C, SNT1, ELO2, PHO87, YCR043C, BUD23,
RSC6, THR4, CTR86, PWP2, BUD31, HCM1, RSA4, PAT1, SRB8, TUP1, YCR087C-A, MSH3, CDC39, YCR101C, LRG1, SSB1, HO, SHS1, CDC13, YDL211C, CWC2, NHP2, HEM3, ACK1, TRM8,
GGC1, SEC31, UFD2, RBS1, GLT1, NRP1, CDC9, DHH1, CMR1, CLB3, SAS10, RPC53, NOP14, COP1, BPL1, SRF1, RPP1B, YDL129W, PCL2, UBP1, EXP1, CYK3, NUP84, TRM3, YDL109C,
NSE4, POL3, PMT1, PMT5, ASM4, SUB2, RPS16B, RPL13A, RPP1A, MRK1, VAM6, RPL31A, BRE1, AHK1, IDP1, SYO1, TSR1, USO1, MBP1, PSA1, LHP1, SIR2, NAT1, PUS9, DBP10,
NOP1, ATP16, MCD1, RMD1, SOK1, GAL3, RPL4B, KCS1, DAS2, FAL1, SES1, NSI1, LYS14, ARO3, KRS1, ENA5, ENA2, BAP3, VMS1, DBF4, MAK21, LCB2, RPS13, RAD55, PDC2,
RRP8, RRP1, SLU7, RLI1, DNF2, MSH6, ARX1, STE5, FOB1, ALT2, PDS1, VBA4, TRM1, INO2, ARO1, MTC5, YCF1, RGP1, HPR1, SAN1, MKC7, TAF12, SWI5, EKI1, KGD2,
ENT5, HOM2, SAC3, ACL4, TRM82, SEC7, SUP35, HMO1, NGG1, SDH4, SCC2, ATC1, SLY1, RVB1, MSC2, EBS1, UME6, MSS4, GCD6, UPC2, ADR1, RAD9, ADK1, SIR4, PCF11,
HEM1, RTN1, LYS4, PRP42, SEC26, YDR239C, MNN10, RKM4, EXG2, DIN7, HEL2, GCN2, SRP101, ATP5, BFR2, PRO1, CFT1, RSC3, GIC2, SUM1, TFB1, ASP1, UTP4, YCG1, YSP2,
RQC1, SWR1, YDR341C, SVF1, PAL1, SBE2, TRR1, TRP4, SPC110, CDC40, ESF1, VPS74, ATP17, RPP2B, EFT2, SAC7, UBA2, SXM1, UTP5, URH1, TRS120, RRP17, ERD1, SYF1, RPL12B,
HKR1, TIF35, DOT1, SSN2, ADA2, UTP6, SPP41, RMT2, RPL27B, SLD5, PUF6, LCD1, RPL37B, SAM2, PSP1, GIN4, GNP1, YDR514C, AGE1, HLR1, QCR7, STL1, DLD3, CIN8, SDD1,
POL5, MAK10, TCA17, GDA1, UTR2, ANP1, MCM3, SPF1, SNU13, YEL025C, RIP1, GEA2, URA3, MMS21, EDC3, GCN4, MNN1, PMI40, YND1, NUG1, SEC3, PRP22, BIM1, SRB4, GCD11,
FIR1, KRE29, GLN3, SAH1, TPA1, HOM3, FCY2, FCY21, FCY22, VHR2, MOT2, ARG56, RNR1, ALD5, PTP3, MRX1, UTP7, ILV1, TRP2, MET6, NUP157, FLO8, KAP123, SWI4, TMN3,
BOI2, SHO1, GLO3, YCK3, NSA2, LCP5, SAK1, RPS26B, PMD1, UBP5, FTR1, SPT15, PEA2, BEM2, MYG1, COG3, CHD1, PAB1, BCK2, CCA1, RAD3, BRR2, ECM32, YER186C, SEC53,
MIL1, HAC1, AGX1, STE2, BST1, EPL1, BUD27, FRS2, LPD1, SMC1, VTC2, SPB4, DEG1, LOC1, NIC96, SAD1, YFR006W, GCN20, MIC19, IOC3, ECO1, CDC14, MET10, SMC2, QCR6,
IRC5, RMD8, IRC7, MNT2, HXK2, RAI1, RTF1, KAP114, CSE1, VRG4, CLG1, SPT16, ARO8, MCM6, EMP24, GCN1, COX13, CDC55, RPS26A, COX4, MPT5, YGL176C, SAE2, NUP49, ROK1,
SUA5, PMR1, SUT1, CDC43, NUT1, INO80, ARO2, RRT6, TIP20, YGL140C, SEC27, ITC1, SNT2, MET13, RPS2, NAB2, PRP43, ARO5, SLD3, NSA1, ARC1, RPL28, LSG1, PAN2, NUP145,
MAD1, SCY1, DBP3, HNM1, AFT1, PUS2, SDS23, TIF4632, OCH1, RPL24A, CGR1, CWH41, KAP122, PUF4, LEU1, MSB2, POP6, GSC2, RPL26B, KSS1, TAM41, YGR054W, MUP1, RSC1, ART5,
ENV11, SLX9, GCD2, NNF2, UTP22, DRN1, VAS1, ESP1, NOP7, CLB1, CLB6, SPT6, YGR117C, NUP57, MEP1, PPT1, VSB1, UTP8, CAF130, CBF2, ENP2, RPL24B, RSR1, CYS4, MTR3,
NSR1, TIF4631, TRS65, PSD2, RBG2, ATF2, PBP1, TYS1, HGH1, BUB1, HIP1, YPP1, ELP2, YGR210C, RPS0A, GPI1, CCH1, CRM1, TOS2, SMI1, PHO81, YHB1, YAP1802, SDA1, NOP19,
TNA1, APL6, MES1, SLH1, EFG1, TAF1, SCW4, PXR1, UPA1, ZUO1, EFM1, CBP2, RPL8A, OCA5, NPR3, OPI1, RPS20, PRS3, STE20, LAG1, RPL14B, TCD1, GPA1, RPL27A, ARD1,
ARG4, DED81, YHR020W, THR1, RRM3, ERC1, YHR033W, NEL1, BRL1, NCP1, DDE1, SMF2, COX6, CIC1, GIC1, RPP1, SSZ1, RRP3, TRM5, ERG7, NMD2, IRE1, STE12, IPI1, GAR1,
SFB3, TRA1, SBE22, CDC12, GGA2, DMA1, SET1, MSH1, YHS7, FUR1, NSG1, DCD1, IMP3, SKG6, RTT107, LAM1, KEL1, PRP8, DBP8, NMD3, SPC97, KOG1, UTP9, RIX1, MNL1,
SCH9, SKN7, BAT1, BNR1, ESL1, MCM10, MLP2, SLN1, AXL2, TMA108, RPL16A, FKH1, ASG1, MET18, RRT14, STH1, KGD1, SIM1, NUP159, HPM1, SEC24, SHQ1, DPH1, BMT5, UTP25,
ICE2, SDS3, AIR1, THS1, SEC6, EFM4, NEO1, NOT3, CKA1, ULP2, IRR1, FAF1, RPL2B, BAR1, FAA3, SGN1, PRI1, DSN1, SQT1, DAL81, YVH1, DCG1, CBP1, NUC1, LAA1,
ECM25, ACO2, PHO90, UBP12, YJL193W, RPS22A, RPL39, SWE1, MNN5, RBH1, RPL17B, SWI3, SET2, CIS3, FAR1, SSY5, VPS35, RPA34, YUR1, TIF2, RPS21B, MRS3, TRK1, PBS2, SPT10,
GCD14, ALB1, CCT7, GZF3, UTP10, YJL107C, GSM1, MEF2, SAP185, BCK1, RRN7, MPS3, RPC17, NOP9, MPP10, MRX12, SUI2, ILV3, RBH2, GEA1, CPR7, URB2, NUP85, POL32, CYC1,
BFA1, KCH1, CBF1, RPA12, CCT5, TOR1, LIA1, HOC1, MIR1, BUD4, RPL43B, ADO1, ECM27, CPA2, DMO1, ATP2, RPS5, YJR124C, NMD5, SGM1, MET5, HIR3, PMT4, SAC1, TRP3,
STE6, LOS1, TOR2, MNN4, DPH2, SPE1, PRS1, RPL17A, COY1, LST4, SNU114, EBP2, TPK3, MCD4, RPS27A, SDH1, AVT3, LTV1, OCT1, PMU1, RRN3, OAC1, PRR1, RAD27, ABF1,
HAP4, SLD2, AAT1, HSL1, UTP11, BUD2, MIF2, CAB3, MDH1, RRP14, TEF4, DHR2, LHS1, NUP100, NUP120, TMA19, DEF1, ELM1, PRI2, SPC42, RGT1, YKL033W-A, TTI1, IXR1, TFA1,
TCD2, CDC16, MAK11, SPT23, SWD2, HCS1, ATP7, URB1, MRT4, RSC4, TOF2, PRY2, MIC60, DBP7, GCN3, BCH2, SAP190, CAF4, YKR041W, UIP5, YKR045C, DYN1, TRM2, RPS21A, TIF1,
UTP30, OAF3, SIS2, TRZ1, RPF2, NUP133, PRP16, PXL1, SRP40, PTR2, MLP1, BAS1, YBT1, RPL8B, FPS1, SDH2, ENT4, PRP19, GRC3, RIX7, YLL032C, GPI13, SPA2, KNS1, DPS1,
SOF1, PSR1, DRS1, LMO1, RTT109, NOC3, CMS1, RLP24, PPR1, MEU1, PSR2, YEH2, SDO1, RAD5, RSC58, RIC1, AFB1, STU2, FRE8, MNL2, FRS1, RPL22A, BMT6, PET309, FYV7,
RGR1, RFU1, RPL10, GAL2, EMP70, RAX2, SMC4, GAA1, ALT1, GIS3, KIN2, CDC45, REA1, AVL9, YPS1, DIP2, DPH6, STM1, RPS31, UPS2, CBF5, RFX1, YLR179C, SWI6, TOS4,
RPL37A, EMG1, SKG3, MDL1, MMR1, HCR1, PWP1, NOP56, CDC123, RSA3, UTP13, IFH1, ECM22, EST1, TOP3, GPN3, RCK2, YEF3, HAP1, RED1, PDR8, YCS4, MCM5, DBP9, YSH1,
YLR278C, NNT1, YLR287C, RPS30A, GCD7, GSP1, ATP14, YLR296W, ACO1, STT4, CDC25, SPH1, CDC3, TAD3, EST2, MMS22, SFH1, NMA1, NUP2, SGD1, RPP0, FKS1, RPL26A, KAP95, BUD8,
ILV5, RSC2, RPS22B, ELO3, VID22, CTF3, SMC6, IKI3, SWC7, VAC14, STE23, ATP10, CST9, AFG2, SKI2, BDF1, DUS3, SFP1, DUS4, RPL31B, UTP21, VIP1, YLR415C, YLR419W, CRN1,
SEN1, TSR2, SEC39, SIR3, RPL6B, FPR4, LEU3, SST2, GAB1, RSC9, NDI1, VAN1, BUL2, ZDS2, URA5, NUP188, ARG81, VPS9, YML096W, RPM2, AIM33, YML082W, TDA9, DUS1, WAR1,
FPR3, TCB3, PIF1, OGG1, NTE1, IMD4, GAL80, RSE1, PRP39, RRN11, YMD8, LFT1, NDC1, YOX1, RPS17A, NSE5, APT1, YML018C, PSP2, SPT5, GIS4, CDC5, TAF4, CLU1, BUD22,
STB4, HOF1, ARP9, MSN2, ARG80, MCM1, IOC4, NUP116, ERB1, STV1, FET3, RNA14, ARG7, MOT3, RCO1, PDS5, CTF18, NAM7, VBA1, NPL6, UTP15, CTF13, YKU80, ILV2, MYO5,
SPC24, RPL15B, STO1, ECM16, POM152, RRB1, RPS16A, NDE1, TIF34, DNF3, MSS11, CEP3, EAR1, MMT1, SPT21, RTP1, SGS1, CLN1, HFA1, DML1, EFR3, CEF1, GAS3, SKY1, GUA1,
TRS130, UBP8, RRP5, RPS10B, PEP5, RNA1, RNT1, CUS1, YHM2, ZRC1, RKR1, TRM732, TIF11, RSN1, PRP24, RRN9, ZDS1, FCP1, CAT8, AEP2, RIT1, NGL2, HSH155, HAS1, LCB1,
ATM1, SCW10, GAS1, PSE1, NIP1, UPA2, ELP6, FET4, SNO2, EGT2, EMW1, SKP2, STB1, KRI1, MCK1, RPL18B, TOS6, TRF5, CLA4, MON2, PUS4, MID1, PCL1, SEC21, WSC2,
POP3, CAF120, BOR1, TOF1, SEC2, BNI1, PIK1, POL2, ORC5, SIP3, FOL1, GIS2, RTC4, NRD1, RPA49, CRS1, SLA2, LAP3, KEX2, SIN4, BNI4, JJJ1, CNM67, POP1, MGS1,
PPN2, RAP1, RIO2, RTT106, PSY2, GCR2, WHI3, CHS1, SRP1, KAR1, UBP10, IPI3, RPS3, TDA7, NOP13, APC1, BNI5, RIA1, CBK1, PGA1, YCK2, RPC31, AAH1, THO2, KRE33,
CPT1, SPC98, NAF1, NMA111, NCS2, DCP2, NOP15, INP52, LEU4, MET4, POL1, RPS7B, YNL095C, RHO2, TOP2, TCB2, MKT1, PMS1, IMP4, MLF3, FKH2, RPL9B, GCD10, NOP2, ARP5,
POR1, COX5A, SFB2, SLM2, YIP3, COG6, IDH1, BCL1, HDA1, ARK1, PUB1, HRB1, RLP7, CIT1, NRM1, PRP2, URK1, PHO91, SMM1, YNR021W, SEC12, ALG12, SSK2, DBP6, BRE5,
NOG2, ESF2, PUL4, COS10, SPT20, CTR9, NOP8, PPM2, ARG8, BSC6, ALR1, RPL25, TRM13, TRM11, HRP1, PAP2, WSC3, SDD3, WRS1, HMI1, TRM10, YPQ1, MSH2, REX4, AVO1,
BRX1, MDM20, RIB2, PRS5, ARG1, YOL057W, SPE2, GAL11, GSH2, NOP12, RPS15, RPP2A, SMC5, SIL1, YAP7, DIS3, TAT2, TOS7, ESC8, PLB3, RCL1, CSI2, TOP1, SIN3, RRP6,
UTP23, TIR4, PET127, DFG16, EXO1, HIR2, DBP5, RAT1, NOB1, ASE1, SLD7, RPL3, YNG1, CYT1, ALG8, NUP1, KTR1, RAS1, LEU9, INP53, CEX1, CIM1, RPO31, RTC5, RIO1,
RGA1, AFI1, EFT1, IDH2, SFL1, ARP8, THI80, ELG1, PNO1, MDM32, RPB2, SLP1, MTR10, SWT1, GLN4, MSB1, ULS1, SLK19, LIP5, BFR1, MRM1, GEP3, NOC2, RET1, NPT1,
STE4, RUD3, RFC1, ODC2, RPB8, MKK1, KIN4, RPL33B, MET7, PUS7, SRL1, SEC63, GCD1, PAC1, VPH1, FSF1, YTM1, RRP36, MPD1, SNF2, YPK9, RRS1, YOR296W, RAX1, ISW2,
RRG7, SLY41, SNU66, NOP58, SPS4, SFG1, PMT3, LDB19, PRO2, MYO2, MIP1, ALA1, KRE5, TEA1, RPA43, RPA190, YOR342C, YOR343C, REV1, GDS1, CIR2, VTS1, PRT1, RPS12, MRS6,
GPB1, NDD1, NUD1, GDH1, SAM3, SAM4, PBI1, PLC1, DIM1, DIP5, KEL3, FUM1, APM1, CLN2, BBP1, HFI1, YPL245W, SRP68, IQG1, RVB2, ALG5, NEW1, RPL1A, BMS1, PUS1,
NIP7, SRP72, TYW1, CSM4, ETL1, APL5, RSA1, POS5, MRN1, RTT10, CTI6, NIP100, MEX67, SVS1, CDC60, RAD53, NOP53, KES1, RPL33A, FRK1, GIP3, ODC1, RPL5, TBF1, NAN1,
KAP120, SPC29, TFB2, BEM3, SYH1, NOG1, RPS6A, ELP3, SEC16, SEN54, MOT1, ATP4, YPL068C, HTC1, RGL1, SUR1, KTR6, MNN9, VPS16, NOP4, SSN3, SVL3, TRM44, VTC3, CTF19,
SWI1, RRP12, CHL1, PDH1, RPA135, RLF2, MCM4, ATP20, SDD4, APL4, HTS1, ARP7, TIF5, TAH18, SEC8, TFB4, ARO7, MED1, NOT5, TKL1, MDM36, YPR089W, SYT1, YPR096C, RPL11A,
FHL1, COG4, RPC40, MRD1, RRG8, HOB2, MRI1, CLB2, CLB5, AXL1, YLH47, CTF4, RRP9, KAR3, NOC4, KRE6, SGV1, TIF3, MMS1, JIP5, BSP1, DPB2, SEC23, ATG13, RPO26,
SKI3, RPC82, QCR2, OPT2, YPR195C, ECM1, PTA1, CDC24, CLN3, RBG1, FUN12, MYO4, DRS2, MAK16, LTE1, PMT2, CCR4, FUN30, CYS3, ERP2, NUP60, SWD1, SEN34, BUD14, IMD1,
PKC1, SEA4, ATP1, BNA4, BRN1, RPL32, TEL1, BOI1, ALG3, YBL081W, NUP170, ILS1, PRS4, UBP13, SEF1, KIP1, SKT5, YEL1, SAS3, PSY4, COR1, FUI1, URA7, APL3, POL12,
STU1, SHE1, PET9, YBL028C, NCL1, MCM2, RFT1, PEP1, ACH1, RRN6, FMT1, LAA2, ALK2, UTP20, HTB2, GPI18, DSF2, MNN2, KAP104, GAL7, GAL10, GAL1, FUR4, CHS3, YPK3,
CDS1, RKM3, RPL4A, EDS1, CHS2, ATP3, RPS11B, REB1, PRP6, MUM2, UBP14, ORC2, TRM7, ECM2, BAP2, TAT1, RDH54, PFF1, ECM33, RPG1, SPT7, TEC1, MIS1, RFC5, POL30,
KHA1, SRS2, GWT1, DPB11, ARG3, TRL1, EXO70, SCP160, NET1, SMC3, JEM1, ARG2, UTP18, LAS21, NUP82, BIT61, MTR4, NUP192, HCA4, VPS53, NFT1, MIP6, AAP1, MRA1, YEL053W-A,
YIL082W

RNA-seq analysis - TF Over-expression vs WT (indirect evidence; Weidberg 2018, PMID 29650645). Strain W303. Condition: Grown overnight in YPD at 30°C to saturation, then diluted in fresh YPD  and grown until they reached logarithmic phase. Transcription factor gene overexpression for 4h. Genes negatively regulated (1576):
SEO1, EXO84, YMC2, CYC8, LYS2, RIM2, TAF5, MCM7, COS111, HPC2, YBR220C, AAG1, ERT1, ISW1, ENP1, HIS7, ARO4, TSC10, REI1, EFM2, RIF1, PPS1, PAF1, DUG2, SSH1,
SNF5, PHO89, MAL33, VAC17, MRC1, KRR1, SPB1, EMC1, SRO9, GFD2, RRP7, KCC4, BUD3, GBP2, ILV6, SAT4, CTO1, RBP95, YCR022C, YCR025C, SNT1, ELO2, PHO87, YCR043C, BUD23,
RSC6, THR4, CTR86, PWP2, BUD31, HCM1, RSA4, PAT1, SRB8, TUP1, YCR087C-A, MSH3, CDC39, YCR101C, LRG1, SSB1, HO, SHS1, CDC13, YDL211C, CWC2, NHP2, HEM3, ACK1, TRM8,
GGC1, SEC31, UFD2, RBS1, GLT1, NRP1, CDC9, DHH1, CMR1, CLB3, SAS10, RPC53, NOP14, COP1, BPL1, SRF1, RPP1B, YDL129W, PCL2, UBP1, EXP1, CYK3, NUP84, TRM3, YDL109C,
NSE4, POL3, PMT1, PMT5, ASM4, SUB2, RPS16B, RPL13A, RPP1A, MRK1, VAM6, RPL31A, BRE1, AHK1, IDP1, SYO1, TSR1, USO1, MBP1, PSA1, LHP1, SIR2, NAT1, PUS9, DBP10,
NOP1, ATP16, MCD1, RMD1, SOK1, GAL3, RPL4B, KCS1, DAS2, FAL1, SES1, NSI1, LYS14, ARO3, KRS1, ENA5, ENA2, BAP3, VMS1, DBF4, MAK21, LCB2, RPS13, RAD55, PDC2,
RRP8, RRP1, SLU7, RLI1, DNF2, MSH6, ARX1, STE5, FOB1, ALT2, PDS1, VBA4, TRM1, INO2, ARO1, MTC5, YCF1, RGP1, HPR1, SAN1, MKC7, TAF12, SWI5, EKI1, KGD2,
ENT5, HOM2, SAC3, ACL4, TRM82, SEC7, SUP35, HMO1, NGG1, SDH4, SCC2, ATC1, SLY1, RVB1, MSC2, EBS1, UME6, MSS4, GCD6, UPC2, ADR1, RAD9, ADK1, SIR4, PCF11,
HEM1, RTN1, LYS4, PRP42, SEC26, YDR239C, MNN10, RKM4, EXG2, DIN7, HEL2, GCN2, SRP101, ATP5, BFR2, PRO1, CFT1, RSC3, GIC2, SUM1, TFB1, ASP1, UTP4, YCG1, YSP2,
RQC1, SWR1, YDR341C, SVF1, PAL1, SBE2, TRR1, TRP4, SPC110, CDC40, ESF1, VPS74, ATP17, RPP2B, EFT2, SAC7, UBA2, SXM1, UTP5, URH1, TRS120, RRP17, ERD1, SYF1, RPL12B,
HKR1, TIF35, DOT1, SSN2, ADA2, UTP6, SPP41, RMT2, RPL27B, SLD5, PUF6, LCD1, RPL37B, SAM2, PSP1, GIN4, GNP1, YDR514C, AGE1, HLR1, QCR7, STL1, DLD3, CIN8, SDD1,
POL5, MAK10, TCA17, GDA1, UTR2, ANP1, MCM3, SPF1, SNU13, YEL025C, RIP1, GEA2, URA3, MMS21, EDC3, GCN4, MNN1, PMI40, YND1, NUG1, SEC3, PRP22, BIM1, SRB4, GCD11,
FIR1, KRE29, GLN3, SAH1, TPA1, HOM3, FCY2, FCY21, FCY22, VHR2, MOT2, ARG56, RNR1, ALD5, PTP3, MRX1, UTP7, ILV1, TRP2, MET6, NUP157, FLO8, KAP123, SWI4, TMN3,
BOI2, SHO1, GLO3, YCK3, NSA2, LCP5, SAK1, RPS26B, PMD1, UBP5, FTR1, SPT15, PEA2, BEM2, MYG1, COG3, CHD1, PAB1, BCK2, CCA1, RAD3, BRR2, ECM32, YER186C, SEC53,
MIL1, HAC1, AGX1, STE2, BST1, EPL1, BUD27, FRS2, LPD1, SMC1, VTC2, SPB4, DEG1, LOC1, NIC96, SAD1, YFR006W, GCN20, MIC19, IOC3, ECO1, CDC14, MET10, SMC2, QCR6,
IRC5, RMD8, IRC7, MNT2, HXK2, RAI1, RTF1, KAP114, CSE1, VRG4, CLG1, SPT16, ARO8, MCM6, EMP24, GCN1, COX13, CDC55, RPS26A, COX4, MPT5, YGL176C, SAE2, NUP49, ROK1,
SUA5, PMR1, SUT1, CDC43, NUT1, INO80, ARO2, RRT6, TIP20, YGL140C, SEC27, ITC1, SNT2, MET13, RPS2, NAB2, PRP43, ARO5, SLD3, NSA1, ARC1, RPL28, LSG1, PAN2, NUP145,
MAD1, SCY1, DBP3, HNM1, AFT1, PUS2, SDS23, TIF4632, OCH1, RPL24A, CGR1, CWH41, KAP122, PUF4, LEU1, MSB2, POP6, GSC2, RPL26B, KSS1, TAM41, YGR054W, MUP1, RSC1, ART5,
ENV11, SLX9, GCD2, NNF2, UTP22, DRN1, VAS1, ESP1, NOP7, CLB1, CLB6, SPT6, YGR117C, NUP57, MEP1, PPT1, VSB1, UTP8, CAF130, CBF2, ENP2, RPL24B, RSR1, CYS4, MTR3,
NSR1, TIF4631, TRS65, PSD2, RBG2, ATF2, PBP1, TYS1, HGH1, BUB1, HIP1, YPP1, ELP2, YGR210C, RPS0A, GPI1, CCH1, CRM1, TOS2, SMI1, PHO81, YHB1, YAP1802, SDA1, NOP19,
TNA1, APL6, MES1, SLH1, EFG1, TAF1, SCW4, PXR1, UPA1, ZUO1, EFM1, CBP2, RPL8A, OCA5, NPR3, OPI1, RPS20, PRS3, STE20, LAG1, RPL14B, TCD1, GPA1, RPL27A, ARD1,
ARG4, DED81, YHR020W, THR1, RRM3, ERC1, YHR033W, NEL1, BRL1, NCP1, DDE1, SMF2, COX6, CIC1, GIC1, RPP1, SSZ1, RRP3, TRM5, ERG7, NMD2, IRE1, STE12, IPI1, GAR1,
SFB3, TRA1, SBE22, CDC12, GGA2, DMA1, SET1, MSH1, YHS7, FUR1, NSG1, DCD1, IMP3, SKG6, RTT107, LAM1, KEL1, PRP8, DBP8, NMD3, SPC97, KOG1, UTP9, RIX1, MNL1,
SCH9, SKN7, BAT1, BNR1, ESL1, MCM10, MLP2, SLN1, AXL2, TMA108, RPL16A, FKH1, ASG1, MET18, RRT14, STH1, KGD1, SIM1, NUP159, HPM1, SEC24, SHQ1, DPH1, BMT5, UTP25,
ICE2, SDS3, AIR1, THS1, SEC6, EFM4, NEO1, NOT3, CKA1, ULP2, IRR1, FAF1, RPL2B, BAR1, FAA3, SGN1, PRI1, DSN1, SQT1, DAL81, YVH1, DCG1, CBP1, NUC1, LAA1,
ECM25, ACO2, PHO90, UBP12, YJL193W, RPS22A, RPL39, SWE1, MNN5, RBH1, RPL17B, SWI3, SET2, CIS3, FAR1, SSY5, VPS35, RPA34, YUR1, TIF2, RPS21B, MRS3, TRK1, PBS2, SPT10,
GCD14, ALB1, CCT7, GZF3, UTP10, YJL107C, GSM1, MEF2, SAP185, BCK1, RRN7, MPS3, RPC17, NOP9, MPP10, MRX12, SUI2, ILV3, RBH2, GEA1, CPR7, URB2, NUP85, POL32, CYC1,
BFA1, KCH1, CBF1, RPA12, CCT5, TOR1, LIA1, HOC1, MIR1, BUD4, RPL43B, ADO1, ECM27, CPA2, DMO1, ATP2, RPS5, YJR124C, NMD5, SGM1, MET5, HIR3, PMT4, SAC1, TRP3,
STE6, LOS1, TOR2, MNN4, DPH2, SPE1, PRS1, RPL17A, COY1, LST4, SNU114, EBP2, TPK3, MCD4, RPS27A, SDH1, AVT3, LTV1, OCT1, PMU1, RRN3, OAC1, PRR1, RAD27, ABF1,
HAP4, SLD2, AAT1, HSL1, UTP11, BUD2, MIF2, CAB3, MDH1, RRP14, TEF4, DHR2, LHS1, NUP100, NUP120, TMA19, DEF1, ELM1, PRI2, SPC42, RGT1, YKL033W-A, TTI1, IXR1, TFA1,
TCD2, CDC16, MAK11, SPT23, SWD2, HCS1, ATP7, URB1, MRT4, RSC4, TOF2, PRY2, MIC60, DBP7, GCN3, BCH2, SAP190, CAF4, YKR041W, UIP5, YKR045C, DYN1, TRM2, RPS21A, TIF1,
UTP30, OAF3, SIS2, TRZ1, RPF2, NUP133, PRP16, PXL1, SRP40, PTR2, MLP1, BAS1, YBT1, RPL8B, FPS1, SDH2, ENT4, PRP19, GRC3, RIX7, YLL032C, GPI13, SPA2, KNS1, DPS1,
SOF1, PSR1, DRS1, LMO1, RTT109, NOC3, CMS1, RLP24, PPR1, MEU1, PSR2, YEH2, SDO1, RAD5, RSC58, RIC1, AFB1, STU2, FRE8, MNL2, FRS1, RPL22A, BMT6, PET309, FYV7,
RGR1, RFU1, RPL10, GAL2, EMP70, RAX2, SMC4, GAA1, ALT1, GIS3, KIN2, CDC45, REA1, AVL9, YPS1, DIP2, DPH6, STM1, RPS31, UPS2, CBF5, RFX1, YLR179C, SWI6, TOS4,
RPL37A, EMG1, SKG3, MDL1, MMR1, HCR1, PWP1, NOP56, CDC123, RSA3, UTP13, IFH1, ECM22, EST1, TOP3, GPN3, RCK2, YEF3, HAP1, RED1, PDR8, YCS4, MCM5, DBP9, YSH1,
YLR278C, NNT1, YLR287C, RPS30A, GCD7, GSP1, ATP14, YLR296W, ACO1, STT4, CDC25, SPH1, CDC3, TAD3, EST2, MMS22, SFH1, NMA1, NUP2, SGD1, RPP0, FKS1, RPL26A, KAP95, BUD8,
ILV5, RSC2, RPS22B, ELO3, VID22, CTF3, SMC6, IKI3, SWC7, VAC14, STE23, ATP10, CST9, AFG2, SKI2, BDF1, DUS3, SFP1, DUS4, RPL31B, UTP21, VIP1, YLR415C, YLR419W, CRN1,
SEN1, TSR2, SEC39, SIR3, RPL6B, FPR4, LEU3, SST2, GAB1, RSC9, NDI1, VAN1, BUL2, ZDS2, URA5, NUP188, ARG81, VPS9, YML096W, RPM2, AIM33, YML082W, TDA9, DUS1, WAR1,
FPR3, TCB3, PIF1, OGG1, NTE1, IMD4, GAL80, RSE1, PRP39, RRN11, YMD8, LFT1, NDC1, YOX1, RPS17A, NSE5, APT1, YML018C, PSP2, SPT5, GIS4, CDC5, TAF4, CLU1, BUD22,
STB4, HOF1, ARP9, MSN2, ARG80, MCM1, IOC4, NUP116, ERB1, STV1, FET3, RNA14, ARG7, MOT3, RCO1, PDS5, CTF18, NAM7, VBA1, NPL6, UTP15, CTF13, YKU80, ILV2, MYO5,
SPC24, RPL15B, STO1, ECM16, POM152, RRB1, RPS16A, NDE1, TIF34, DNF3, MSS11, CEP3, EAR1, MMT1, SPT21, RTP1, SGS1, CLN1, HFA1, DML1, EFR3, CEF1, GAS3, SKY1, GUA1,
TRS130, UBP8, RRP5, RPS10B, PEP5, RNA1, RNT1, CUS1, YHM2, ZRC1, RKR1, TRM732, TIF11, RSN1, PRP24, RRN9, ZDS1, FCP1, CAT8, AEP2, RIT1, NGL2, HSH155, HAS1, LCB1,
ATM1, SCW10, GAS1, PSE1, NIP1, UPA2, ELP6, FET4, SNO2, EGT2, EMW1, SKP2, STB1, KRI1, MCK1, RPL18B, TOS6, TRF5, CLA4, MON2, PUS4, MID1, PCL1, SEC21, WSC2,
POP3, CAF120, BOR1, TOF1, SEC2, BNI1, PIK1, POL2, ORC5, SIP3, FOL1, GIS2, RTC4, NRD1, RPA49, CRS1, SLA2, LAP3, KEX2, SIN4, BNI4, JJJ1, CNM67, POP1, MGS1,
PPN2, RAP1, RIO2, RTT106, PSY2, GCR2, WHI3, CHS1, SRP1, KAR1, UBP10, IPI3, RPS3, TDA7, NOP13, APC1, BNI5, RIA1, CBK1, PGA1, YCK2, RPC31, AAH1, THO2, KRE33,
CPT1, SPC98, NAF1, NMA111, NCS2, DCP2, NOP15, INP52, LEU4, MET4, POL1, RPS7B, YNL095C, RHO2, TOP2, TCB2, MKT1, PMS1, IMP4, MLF3, FKH2, RPL9B, GCD10, NOP2, ARP5,
POR1, COX5A, SFB2, SLM2, YIP3, COG6, IDH1, BCL1, HDA1, ARK1, PUB1, HRB1, RLP7, CIT1, NRM1, PRP2, URK1, PHO91, SMM1, YNR021W, SEC12, ALG12, SSK2, DBP6, BRE5,
NOG2, ESF2, PUL4, COS10, SPT20, CTR9, NOP8, PPM2, ARG8, BSC6, ALR1, RPL25, TRM13, TRM11, HRP1, PAP2, WSC3, SDD3, WRS1, HMI1, TRM10, YPQ1, MSH2, REX4, AVO1,
BRX1, MDM20, RIB2, PRS5, ARG1, YOL057W, SPE2, GAL11, GSH2, NOP12, RPS15, RPP2A, SMC5, SIL1, YAP7, DIS3, TAT2, TOS7, ESC8, PLB3, RCL1, CSI2, TOP1, SIN3, RRP6,
UTP23, TIR4, PET127, DFG16, EXO1, HIR2, DBP5, RAT1, NOB1, ASE1, SLD7, RPL3, YNG1, CYT1, ALG8, NUP1, KTR1, RAS1, LEU9, INP53, CEX1, CIM1, RPO31, RTC5, RIO1,
RGA1, AFI1, EFT1, IDH2, SFL1, ARP8, THI80, ELG1, PNO1, MDM32, RPB2, SLP1, MTR10, SWT1, GLN4, MSB1, ULS1, SLK19, LIP5, BFR1, MRM1, GEP3, NOC2, RET1, NPT1,
STE4, RUD3, RFC1, ODC2, RPB8, MKK1, KIN4, RPL33B, MET7, PUS7, SRL1, SEC63, GCD1, PAC1, VPH1, FSF1, YTM1, RRP36, MPD1, SNF2, YPK9, RRS1, YOR296W, RAX1, ISW2,
RRG7, SLY41, SNU66, NOP58, SPS4, SFG1, PMT3, LDB19, PRO2, MYO2, MIP1, ALA1, KRE5, TEA1, RPA43, RPA190, YOR342C, YOR343C, REV1, GDS1, CIR2, VTS1, PRT1, RPS12, MRS6,
GPB1, NDD1, NUD1, GDH1, SAM3, SAM4, PBI1, PLC1, DIM1, DIP5, KEL3, FUM1, APM1, CLN2, BBP1, HFI1, YPL245W, SRP68, IQG1, RVB2, ALG5, NEW1, RPL1A, BMS1, PUS1,
NIP7, SRP72, TYW1, CSM4, ETL1, APL5, RSA1, POS5, MRN1, RTT10, CTI6, NIP100, MEX67, SVS1, CDC60, RAD53, NOP53, KES1, RPL33A, FRK1, GIP3, ODC1, RPL5, TBF1, NAN1,
KAP120, SPC29, TFB2, BEM3, SYH1, NOG1, RPS6A, ELP3, SEC16, SEN54, MOT1, ATP4, YPL068C, HTC1, RGL1, SUR1, KTR6, MNN9, VPS16, NOP4, SSN3, SVL3, TRM44, VTC3, CTF19,
SWI1, RRP12, CHL1, PDH1, RPA135, RLF2, MCM4, ATP20, SDD4, APL4, HTS1, ARP7, TIF5, TAH18, SEC8, TFB4, ARO7, MED1, NOT5, TKL1, MDM36, YPR089W, SYT1, YPR096C, RPL11A,
FHL1, COG4, RPC40, MRD1, RRG8, HOB2, MRI1, CLB2, CLB5, AXL1, YLH47, CTF4, RRP9, KAR3, NOC4, KRE6, SGV1, TIF3, MMS1, JIP5, BSP1, DPB2, SEC23, ATG13, RPO26,
SKI3, RPC82, QCR2, OPT2, YPR195C, ECM1, PTA1, CDC24, CLN3, RBG1, FUN12, MYO4, DRS2, MAK16, LTE1, PMT2, CCR4, FUN30, CYS3, ERP2, NUP60, SWD1, SEN34, BUD14, IMD1,
PKC1, SEA4, ATP1, BNA4, BRN1, RPL32, TEL1, BOI1, ALG3, YBL081W, NUP170, ILS1, PRS4, UBP13, SEF1, KIP1, SKT5, YEL1, SAS3, PSY4, COR1, FUI1, URA7, APL3, POL12,
STU1, SHE1, PET9, YBL028C, NCL1, MCM2, RFT1, PEP1, ACH1, RRN6, FMT1, LAA2, ALK2, UTP20, HTB2, GPI18, DSF2, MNN2, KAP104, GAL7, GAL10, GAL1, FUR4, CHS3, YPK3,
CDS1, RKM3, RPL4A, EDS1, CHS2, ATP3, RPS11B, REB1, PRP6, MUM2, UBP14, ORC2, TRM7, ECM2, BAP2, TAT1, RDH54, PFF1, ECM33, RPG1, SPT7, TEC1, MIS1, RFC5, POL30,
KHA1, SRS2, GWT1, DPB11, ARG3, TRL1, EXO70, SCP160, NET1, SMC3, JEM1, ARG2, UTP18, LAS21, NUP82, BIT61, MTR4, NUP192, HCA4, VPS53, NFT1, MIP6, AAP1, MRA1, YEL053W-A,
YIL082W

RNA-seq analysis - TF Over-expression vs WT (indirect evidence; Weidberg 2018, PMID 29650645). Strain W303. Condition: Grown in rich medium supplemented with 2% each of glycerol and lactate (YPAGL). For the analysis: Cells grown in glucose at 30 °C in 100 ml rich medium supplemented with 2% glucose (YPAD) in 500 ml Erlenmeyer flasks; harvest at OD 600 = 0.5.. Transcription factor gene deletion. Genes positively regulated (1583):
TIM12, PBY1, FES1, VID24, IML3, AIM3, CMD1, YSA1, RAD16, TKL2, PGI1, KTR4, BEM1, LDH1, FTH1, AME1, NGR1, SDS24, ATG12, PCS60, TDP1, SLX1, SWC5, ARC40, VHC1,

Regulon: PSD1 regulon
Systematic name: YNL169C
Product: phosphatidylserine decarboxylase 1
